Arachidonic Acid
Cavia, Comparative Toxicogenomics Database, MeSH D016718

Effects on cell and tissue processes:
- Arachidonic Acid results in increased neutrophil extravasation, in Skin (PMID 7714764)
- CP 105696 inhibits the reaction [Arachidonic Acid results in increased neutrophil extravasation], in Skin (PMID 7714764)
